Reaction: L-3-Hydroxy-4-trans-decenoyl-CoA <-> H2O + trans-2,trans-4-Decadienoyl-CoA (SABIO-RK)

Escherichia coli: 3-hydroxybutyryl-CoA epimerase (EC 5.1.2.3), fadB (P21177), fadA (P21151), fadB (P21177). Source: Epimerization of 3-hydroxy-4-trans-decenoyl coenzyme A by a dehydration/hydration mechanism catalyzed by the multienzyme complex of fatty acid oxidation from Escherichia coli (PMID 1748662).
  - L-3-Hydroxy-4-trans-decenoyl-CoA => trans-2,trans-4-Decadienoyl-CoA + H2O; rate law Michaelis-Menten; pH 8; Vmax 0.004133 katal g^-1, Km(L-3-Hydroxy-4-trans-decenoyl-CoA) 0.0087 M